BioModels BIOMD0000000124: Wu2006_K+Channel

Organism: Rattus
Publication: PMID 16375866
Annotated as: GO:0015272, GO:0019228, GO:0016570

The model is described in the paper by Wu and Chang (2006). Diethyl pyrocarbonate, a histidine-modifying agent, directly stimulates activity of ATP-sensitive potassium channels in pituitary GH3 cells. Biochem Pharmacol. 71(5): 615-23.
The unit of time is ms, and the simulation time is 80 s, that is 8e4 ms. Therfore, you probably need to increase the maximum steps for your simulator.
The figure 7 has been reproduced by MathSBML. Application of DEPC as indicated at horizontal bar was mimicked by an increase of maximal conductance of Katp-channels from 500 to 530 ps at t=30 s.

Compartments: GH3 cell (size 1) GO:0005623

Species
- cytosolic free ca concentration: symbol c; initial 0.1; CHEBI:29108; KEGG C00076
- ER ca concentration: symbol cer; initial 100; CHEBI:29108; KEGG C00076

Reactions
1. cytosolic free Ca2+ concentration: (nothing) => cytosolic free ca concentration
   rate = cell * fcyt * (jmem + jer)
   GO:0051924
2. ER Ca2+ concentration: (nothing) => ER ca concentration
   rate = (-fer) * vcytver * jer * cell
   GO:0051924

Rules and equations
- alphaIRn = 0.09 / (1 + exp(0.11 * (V + 100)))
- betaIRn = 0.00035 * exp(0.07 * (V + 25))
- nIRinf = 1 / (1 + betaIRn / alphaIRn)
- tauIRn = 1 / (alphaIRn + betaIRn)
- alphaIRr = 30 / (1 + exp(0.04 * (V + 230)))
- betaIRr = 0.15 / (1 + exp((-0.05) * (V + 120)))
- rIRinf = 1 / (1 + betaIRr / alphaIRr)
- tauIRr = 1 / (alphaIRr + betaIRr)
- minf = 1 / (1 + exp((vm - V) / sm))
- ik = gk * n * (V - vk)
- w = c^5 / (c^5 + kd^5)
- ikatp = gkatp * a * (V - vk)
- ica = gca * minf * (V - vca)
- ninf = 1 / (1 + exp((vn - V) / sn))
- ainf = 1 / (1 + exp((r - c) / sa))
- ikca = gkca * w * (V - vk)
- jmem = -(alpha * ica + kpmca * c)
- jserca = kserca * c
- jleak = pleak * (cer - c)
- oinf = c / (dact + c) * ip3 / (dip3 + ip3) * dinact / (dinact + c)
- jip3 = oinf * (cer - c)
- jer = jleak + jip3 - jserca
- d(nIR)/dt = (nIRinf - nIR) / tauIRn
- d(rIR)/dt = (rIRinf - rIR) / tauIRr
- iir = gir * nIR * rIR * (V - vir)
- d(n)/dt = (ninf - n) / taun
- d(a)/dt = (ainf - a) / taua
- d(V)/dt = (-(ica + ik + ikca + ikatp + iir)) / cm

Parameters
gca (ca current conductance) = 1000; gkca (ca activated k conductance) = 900; gk (k current conductance) = 1400; gir (erg k current conductance) = 5; vca (ca reversal potential) = 50; vk (k reversal potential) = -75; vir = -75; cm (membrane capacitance) = 5300; taun = 16; alpha = 4.5e-06; fcyt = 0.01; kpmca = 0.2
kd = 0.3; vn = -16; vm = -20; sn = 5; sm = 12; kserca = 0.4; dact = 0.35; dinact = 0.4; fer = 0.01; pleak = 0.0005; dip3 = 0.5; vcytver = 5
ip3 = 0; sa = 0.1; r = 0.14; taua = 300000; gkatp = 500; V = -60; n = 0.01; a = 0.46; nIR = 0.008; rIR = 0.282

Events
- event_0000001: when time > 30000, set gkatp = 530